EC 4.4.1.20: leukotriene-C4 synthase (BRENDA) (part 3 of 4)
Reaction: leukotriene C4 = leukotriene A4 + glutathione

Source tissue:
- nasal biopsies; Homo sapiens [Westergren 2009]
- ubiquitously expressed in all examined tissues; Apostichopus japonicus [Zhang 2017]
- adrenal gland; Rattus norvegicus [Schroder 2005]
- adrenal gland (low activity); Cavia porcellus [Izumi 1988]
- ascites; Mus musculus [Abe 1988]
- basophilic leukemia cell line; Rattus norvegicus [Yoshimoto 1985, Soberman 1988, Bach 1984]
- bed nucleus of stria terminalis; Mus musculus [Shimada 2005]
- blood; Homo sapiens [Mastalerz 2006, Bevan 2008]
- brain; Mus musculus, Rattus norvegicus [Lam 1996, Schroder 2005, Shimada 2005]
- brain (low activity); Cavia porcellus [Izumi 1988]
- bronchial epithelial cell; Homo sapiens [Jame 2007]
- bronchial epithelial cell line; Homo sapiens [Jame 2007]
- coelomocyte (and muscle, lowest expression level); Apostichopus japonicus [Zhang 2017]
- colon; Rattus norvegicus [Schroder 2005]
- colon (low activity); Cavia porcellus [Izumi 1988]
- commercial preparation; Homo sapiens [Liening 2016]
- eosinophil; Homo sapiens [Penrose 1999a, Penrose 1999b, Sjostrom 2002]
- eosinophil (co-localization for 5-lipoxygenase activating protein, LTC4 synthase, cyclooxygenase-1 and prostaglandin D2 synthase in nasal biopsies, 10% of LTC4 synthase-positive cells being eosinophils in perennial and seasonal allergic rhinitis biopsies. In the rhinitic biopsies, LTC4 synthase is detectable in 19% of eosinophils); Homo sapiens [Westergren 2009]
- eosinophilic leukemia cell line; Mus musculus [Serio 2007b]
- heart; Cavia porcellus, Mus musculus, Homo sapiens, Rattus norvegicus [Izumi 1988, Lam 1996, Schroder 2005]
- HEK-293 cell; Homo sapiens [Svartz 2003, Svartz 2006]
- hepatocyte; Rattus norvegicus [Ma 2009]
- HL-60 cell (monocytic leukemia cell line); Homo sapiens [Nicholson 1993]
- HMC-1 cell; Homo sapiens [Sjostrom 2002]
- ileum; Rattus norvegicus [Schroder 2005]
- IMR-32 cell; Homo sapiens [Sveinbjoernsson 2008]
- intestine (highest expression level); Apostichopus japonicus [Zhang 2017]
- KG-1 cell; Homo sapiens [Penrose 1999b, Penrose 1992, Lam 2003]
- kidney; Homo sapiens, Cavia porcellus, Rattus norvegicus, Mus musculus [Penrose 1999a, Izumi 1988, Lam 1996, Petric 1995]
- Kupffer cell; Rattus norvegicus [Ma 2009]
- lateral habenular nucleus; Mus musculus [Shimada 2005]
- leukocyte; Homo sapiens [Mansour 2004]
- liver; Rattus norvegicus, Cavia porcellus [Izumi 1988, Wu 1986, Schroder 2005, Yang 2007, Ma 2008, Hong 2016]
- liver (enzyme activity is significantly altered during the development of nephrotic serum nephritis, alterations occur during the initial inflammatory phase of the disease); Rattus norvegicus [Petric 1995]
- liver (low activity); Cavia porcellus [Izumi 1988]
- lung; Homo sapiens, Cavia porcellus, Mus musculus, Rattus norvegicus [Penrose 1999a, Penrose 1999b, Nicholson 1993, Izumi 1988, Wu 1986, Soberman 1990, Lam 1996, Schroder 2005, Lam 2003]
- macrophage (co-localization for 5-lipoxygenase activating protein, LTC4 synthase, cyclooxygenase-1 and prostaglandin D2 synthase in nasal biopsies. 10-43% of LTC4 synthase-positive cells being macrophages in perennial and seasonal allergic rhinitis biopsies. In the rhinitic biopsies, LTC4 synthase is detectable in 6-76% of macrophages); Homo sapiens [Westergren 2009]
- mast cell; Homo sapiens, Mus musculus [Penrose 1999a, Penrose 1999b]
- mast cell (Kirsten sarcoma-transfected mast cell); Mus musculus [Goppelt-Struebe 1995]
- mast cell (bone-marrow-derived); Mus musculus [Lam 1996]
- mast cell (co-localization for 5-lipoxygenase activating protein, LTC4 synthase, cyclooxygenase-1 and prostaglandin D2 synthase in nasal biopsies, 22-26% of LTC4 synthase-positive cells being mast cells in perennial and seasonal allergic rhinitis biopsies. In the rhinitic biopsies, LTC4 synthase is detectable in 10-38% of mast cells, but it does not localize to mast cells in the normal biopsies); Homo sapiens [Westergren 2009]
- mast cell (derived from cord blood, expression of two C4 leukotriene synthase isoenzymes); Homo sapiens [Sjostrom 2002]
- mastocytoma cell; Mus musculus [Sderstrm 1990]
- medial amygdaloid nucleus; Mus musculus [Shimada 2005]
- microglia; Rattus norvegicus [Okubo 2010]
- midbrain central gray; Mus musculus [Shimada 2005]
- Mono-Mac-6 cell (monocytic Mono Mac 6 cell); Homo sapiens [Esser 2011]
- monocyte; Homo sapiens, Mus musculus [Nicholson 1993, Serio 2007a, Serio 2007b]
- muscle (and coelomocytes, lowest expression level); Apostichopus japonicus [Zhang 2017]
- nasal polyp; Homo sapiens [Wu 1986]
- neuroblastoma cell; Homo sapiens [Sveinbjoernsson 2008]
- neuron; Mus musculus, Rattus norvegicus [Shimada 2005, Okubo 2010]
- pancreas; Homo sapiens [Lam 1996]
- paraventricular nucleus of hypothalamus; Mus musculus [Shimada 2005]
- placenta; Homo sapiens [Lam 1996]
- platelet; Homo sapiens, Rattus norvegicus, Bos taurus, Oryctolagus cuniculus, Ovis aries, Equus caballus [Sala 1997, Penrose 1999a, Penrose 1999b, Söderström 1992, Tornhamre 1998]
- polymorphonuclear leukocyte; Homo sapiens [Zaitsu 2003]
- RBL-1 cell; Rattus norvegicus [Abe 2003]
- respiratory system (and tentacle, second highest expression level); Apostichopus japonicus [Zhang 2017]
- SH-SY5Y cell; Homo sapiens [Sveinbjoernsson 2008]
- SK-N-AS cell; Homo sapiens [Sveinbjoernsson 2008]
- SK-N-BE(2) cell; Homo sapiens [Sveinbjoernsson 2008]
- SK-N-DZ cell; Homo sapiens [Sveinbjoernsson 2008]
- SK-N-FI cell; Homo sapiens [Sveinbjoernsson 2008]
- SK-N-SH cell; Homo sapiens [Sveinbjoernsson 2008]
- skeletal muscle; Mus musculus, Homo sapiens, Rattus norvegicus [Lam 1996, Schroder 2005]
- small intestine (low activity); Cavia porcellus [Izumi 1988]
- spinal cord (throughout the gray matter); Rattus norvegicus [Okubo 2010]
- spleen; Cavia porcellus, Rattus norvegicus [Izumi 1988, Schroder 2005]
- spleen (slight); Mus musculus [Lam 1996]
- stomach (low activity); Cavia porcellus [Izumi 1988]
- suprachiasmatic nucleus; Mus musculus [Shimada 2005]
- supraoptic nucleus; Mus musculus [Shimada 2005]
- tentacle (and respiratory tree, second highest expression level); Apostichopus japonicus [Zhang 2017]
- THP-1 cell; Homo sapiens [Lam 2003, Serio 2007a, Steinke 2009]
- THP-1 cell (monocytic leukemia cell line); Homo sapiens [Penrose 1999b, Nicholson 1993, Goppelt-Struebe 1995]
- U-937 cell (dimethyl sulfoxide-differentiated and undifferentiated); Homo sapiens [Nicholson 1992a]
- U-937 cell (dimethylsulfoxide-differentiated U937 cells); Homo sapiens [Nicholson 1992b]
- U-937 cell (monocytic leukemia cell line); Homo sapiens [Nicholson 1993, Nicholson 1992a, Nicholson 1992b]
- ventral septal area; Mus musculus [Shimada 2005]

Post-translational modification:
- phosphoprotein (phosphoregulation of LTC4S, as increased activity during MM6 cell differentiation correlates with reduced phosphorylation of 70-kDa ribosomal protein S6 kinase, which can phosphorylate purified LTC4S. The ribosomal protein S6 kinase inhibitor rapamycin at 20 nM doubles LTC4S activity of undifferentiated MM6 cells, and protein kinase A and C inhibitors H-89, CGP-53353, and staurosporine reverse the zymosan-induced suppression of LTC4S activity); Homo sapiens [Esser 2011]
- phosphoprotein (residue Ser36 is the major p70S6k phosphorylation site, along with a low frequency site at Thr40); Homo sapiens [Ahmad 2016]

Variants:
- resequencing the gene coding for leukotriene C4 synthase in an population with extreme risk of venous thromboembolism, ischemic stroke and myocardial infarction, among more than 1500 individuals, reveals 17 unknown mutations, of which four are likely to change protein function, i.e. 211G>A, with minor allele frequency, IVS3 + 1G>A, 374G>A and 451_453+10del. Age and sex adjusted odds ratios for venous thromboembolism are 2.0 for IVS3+1G>A heterozygotes versus wild-type, and 1.9 for any mutation heterozygote versus wild-type. Corresponding values are 2.0 and 1.5 for ischemic stroke, and 1.0 and 1.2 for myocardial infarction; Homo sapiens [Freiberg 2010]
- the LTC4S2 variant in LTC4 confers a 1.807fold increase in stroke when present at 2 copies, whereas the LTBR_2 variant in the LTB4R/LTB4R2 gene region confers a 1.671fold increase in stroke risk when present at 1 or more copies, LTBR_2 and LTBR_6, confer relative risks of 2.371 and 2.081 in cardioembolic stroke, variants in leukotriene C4 synthase confer a 1.5fold increase in risk of small vessel disease; Homo sapiens [Bevan 2008]
- A444C (the mutation is associated with the risk of ischemic cerebrovascular disease); Homo sapiens [Freiberg 2008]
- A52S (mutation increases the Km-value for the recombinant enzyme for glutathione); Homo sapiens [Penrose 1999b, Lam 2002]
- C56S (mutant enzyme without altered function); Homo sapiens [Lam 2002]
- C56S (not inhibited by N-ethylmaleimide); Homo sapiens [Lam 2003]
- C56S/C82 (mutant enzyme without altered function); Homo sapiens [Lam 2002]
- C82V (mutant enzyme without altered function); Homo sapiens [Lam 2002]
- E4K (causes allergic diseases in patients such as bronchial asthma or allergic dermatitis); Homo sapiens [Yoshikawa 2005]
- G1072A (the mutation is associated with the risk of ischemic cerebrovascular disease); Homo sapiens [Freiberg 2008]
- L121M (by site-directed mutagenesis to prepare the selenomethionine-substituted LTC4S, the mutant yeast clone is grown with selenomethionine, purified and crystallized similarly to the wild-type enzyme); Homo sapiens [Ago 2007]
- LTCS(1-115) (C-terminally truncated protein, gives a bioluminescence resonance energy transfer signal when fused to Renilla luciferase); Homo sapiens [Svartz 2003]
- LTCS(1-24) (C-terminally truncated protein, gives no bioluminescence resonance energy transfer signal when fused to Renilla luciferase); Homo sapiens [Svartz 2003]
- LTCS(1-58) (C-terminally truncated protein, gives no bioluminescence resonance energy transfer signal when fused to Renilla luciferase); Homo sapiens [Svartz 2003]
- LTCS(1-88) (C-terminally truncated protein, gives a bioluminescence resonance energy transfer signal when fused to Renilla luciferase); Homo sapiens [Svartz 2003]
- LTCS(114-150) (N-terminally truncated protein, gives a bioluminescence resonance energy transfer signal when fused to Renilla luciferase); Homo sapiens [Svartz 2003]
- LTCS(23-115) (C- and N-terminally truncated protein, gives a bioluminescence resonance energy transfer signal when fused to Renilla luciferase); Homo sapiens [Svartz 2003]
- LTCS(23-150) (N-terminally truncated protein, gives a bioluminescence resonance energy transfer signal when fused to Renilla luciferase); Homo sapiens [Svartz 2003]
- LTCS(57-150) (N-terminally truncated protein, gives a bioluminescence resonance energy transfer signal when fused to Renilla luciferase); Homo sapiens [Svartz 2003]
- LTCS(87-150) (N-terminally truncated protein, gives a bioluminescence resonance energy transfer signal when fused to Renilla luciferase); Homo sapiens [Svartz 2003]
- N55A (mutation increases the Km-value for the recombinant enzyme for glutathione); Homo sapiens [Penrose 1999b, Lam 2002]
- R104A (5.7% of wild-type activity); Homo sapiens [Rinaldo-Matthis 2010]
- R104A (substrate leukotriene A4, 2% of wild-type activity. No activity with substrate leukotriene A4 methyl ester); Homo sapiens [Saino 2011]
- R104K (0.1% of wild-type activity); Homo sapiens [Rinaldo-Matthis 2010]
- R104Q (substrate leukotriene A4, 2% of wild-type activity. No activity with substrate leukotriene A4 methyl ester); Homo sapiens [Saino 2011]
- R104S (4.6% of wild-type activity); Homo sapiens [Rinaldo-Matthis 2010]
- R104T (1.1% of wild-type activity); Homo sapiens [Rinaldo-Matthis 2010]
- R113A (substrate leukotriene A4, 140% of wild-type activity); Homo sapiens [Saino 2011]
- R113Q (substrate leukotriene A4, 150% of wild-type activity); Homo sapiens [Saino 2011]
- R31A (12% of wild-type activity); Homo sapiens [Rinaldo-Matthis 2010]
- R31A (substrate leukotriene A4, 6% of wild-type activity. No activity with substrate leukotriene A4 methyl ester); Homo sapiens [Saino 2011]
- R31E (substrate leukotriene A4, 3% of wild-type activity); Homo sapiens [Saino 2011]
- R31L (substrate leukotriene A4, 3% of wild-type activity); Homo sapiens [Saino 2011]
- R31Q (30% of wild-type activity); Homo sapiens [Rinaldo-Matthis 2010]
- R31Q (substrate leukotriene A4, 32% of wild-type activity); Homo sapiens [Saino 2011]
- R51A (57% of wild-type activity); Homo sapiens [Rinaldo-Matthis 2010]
- R51H (fully active mutant enzyme); Homo sapiens [Penrose 1999b, Lam 2002]
- R51I (inactive); Homo sapiens [Lam 2003]
- R51I (mutant enzyme without activity); Homo sapiens [Lam 2002]
- R51K (fully active mutant enzyme); Homo sapiens [Penrose 1999b, Lam 2002]
- R51Q (29% of wild-type activity); Homo sapiens [Rinaldo-Matthis 2010]
- R51T (mutant enzyme without activity); Homo sapiens [Lam 2002]
- R90A (substrate leukotriene A4, 6% of wild-type activity, substrate leukotriene A4 methyl ester, 21% ot wild-type activity); Homo sapiens [Saino 2011]
- R90Q (substrate leukotriene A4, about 20% of wild-type activity); Homo sapiens [Saino 2011]
- R92A (substrate leukotriene A4, about 95% of wild-type activity); Homo sapiens [Saino 2011]
- R92Q (substrate leukotriene A4, about 105% of wild-type activity); Homo sapiens [Saino 2011]
- R99A (substrate leukotriene A4, about 100% of wild-type activity); Homo sapiens [Saino 2011]
- R99Q (substrate leukotriene A4, about 70% of wild-type activity); Homo sapiens [Saino 2011]
- S36E (phosphomimetic mutant, displays about 20 % of wild-type activity. Mutant shows poor lipid substrate binding); Homo sapiens [Ahmad 2016]
- T40E (phosphomimetic mutant, activity is hardly affected); Homo sapiens [Ahmad 2016]
- V49F (mutation increases the Km-value for the recombinant enzyme for glutathione); Homo sapiens [Penrose 1999b, Lam 2002]
- W116A (site-directed mutagenesis, altered kinetics compared to the wild-type enzyme); Homo sapiens [Niegowski 2014a]
- W116F (site-directed mutagenesis, the mutant shows a 3fold increased turnover of leukotriene A4 compared to the wild-type enzyme); Homo sapiens [Niegowski 2014a]
- Y59F (mutation increases the Km-value for the recombinant enzyme for glutathione); Homo sapiens [Penrose 1999b, Lam 2002]
- Y93F (activity of the mutant enzyme is less than 1% of the wild-type enzyme, shift in pH optimum of the residual activity to that of spontaneous conjugation); Homo sapiens [Penrose 1999b, Lam 2002]
- Y93F (mutation increases the Km-value for the recombinant enzyme for glutathione); Homo sapiens [Penrose 1999b]
- Y93F (reduces the enzyme activity to less than 1% of the wild-type enzyme, shift in the pH-optimum); Homo sapiens [Lam 2003]
- Y97F (mutation increases the Km-value for the recombinant enzyme for glutathione); Homo sapiens [Penrose 1999b]

Subunits:
- forms homo-oligomers of LTCS fusion proteins with Renilla luciferase; Homo sapiens [Svartz 2003]
- the major components migrate as 18000 Da, 37000 Da, 48000 Da and 60000 Da proteins in SDS-PAGE; Homo sapiens [Soederstroem 1995]
- x * 16567, calculation from nucleotide sequence; Homo sapiens [Penrose 1999b]
- x * 17000, SDS-PAGE; Homo sapiens [Svartz 2003]
- x * 18000, SDS-PAGE; Homo sapiens, Bos taurus, Rattus norvegicus [Penrose 1999b, Tornhamre 1998, Penrose 1992, Schroder 2005, Abe 2003]
- x * 18810, calculated from sequence; Apostichopus japonicus [Zhang 2017]
- dimer (2 * 18000, SDS-PAGE, gel filtration); Homo sapiens [Lam 2003]
- dimer (2 * 180000, SDS-PAGE); Homo sapiens [Nicholson 1993]
- oligomer; Homo sapiens [Svartz 2006]
- trimer; Homo sapiens [Ago 2007]
- trimer (3 * 18000); Mus musculus [Niegowski 2014b]
- trimer (3 * 18000, SDS-PAGE, electron crystallography); Homo sapiens [Schmidt-Krey 2004]
- trimer (crystallography); Homo sapiens [Newcomer 2010]
- trimer (each monomer is composed of four transmembrane segments); Homo sapiens [Martinez Molina 2007]
- trimer (the enzyme exists as a trimer, where the active site is formed at the interface of two of the three monomers); Homo sapiens [MacDonald 2014]
- trimer crystallography; Homo sapiens [Zhao 2010]

Molecular weight:
- 16567 Da (x * 16567, calculation from nucleotide sequence); Homo sapiens [Penrose 1999b]
- 16800 Da (calculated from amino acid sequence); Rattus norvegicus [Schroder 2003]
- 17000 Da (x * 17000, SDS-PAGE); Homo sapiens [Svartz 2003]
- 18000 Da; Homo sapiens [Ago 2007]
- 18000 Da (2 * 18000, SDS-PAGE, gel filtration); Homo sapiens [Lam 2003]
- 18000 Da (3 * 18000); Mus musculus [Niegowski 2014b]
- 18000 Da (3 * 18000, SDS-PAGE, electron crystallography); Homo sapiens [Schmidt-Krey 2004]
- 18000 Da (x * 18000, SDS-PAGE); Homo sapiens, Bos taurus, Rattus norvegicus [Penrose 1999b, Tornhamre 1998, Penrose 1992, Schroder 2005, Abe 2003]
- 180000 Da (2 * 180000, SDS-PAGE); Homo sapiens [Nicholson 1993]
- 39200 Da (gel filtration); Homo sapiens [Nicholson 1993]

pH optimum:
- 6.5; Homo sapiens [Söderström 1992]
- 7.6; Rattus norvegicus [Yoshimoto 1985]
- 7.6-8.2; Cavia porcellus [Izumi 1988]
- 7.8 (assay at); Mus musculus [Niegowski 2014b]
- 7.8 (lung enzyme, reaction with leukotriene A4 methyl ester); Rattus norvegicus [Wu 1986]

pH range:
- 5-8.8 (pH 5.5: about 25% of maximal activity, pH 8.8: about 45% of maximal activity); Homo sapiens [Söderström 1992]

References:
[Sala 1997] Sala, A.; Garcia, M.; Zarini, S.; Rossi, J.C.; Folco, G.; Durand, T. 14,15-dehydroleukotriene A4: a specific substrate for leukotriene C4 synthase (1997), Biochem. J., 328, 225-229.
[Penrose 1999a] Penrose, J.F. LTC4 synthase: Enzymology, biochemistry, and molecular characterization (1999), Clin. Rev. Allergy Immunol., 17, 133-152.
[Penrose 1999b] Penrose, J.F.; Austen, K.F. The biochemical, molecular, and genomic aspects of leukotriene C4 synthase (1999), Proc. Assoc. Am. Phys., 111, 537-546.
[Sjostrom 2002] Sjostrom, M.; Jakobsson, P.J.; Juremalm, M.; Ahmed, A.; Nilsson, G.; Macchia, L.; Haeggstrom, J.Z. Human mast cells express two leukotriene C4 synthase isoenzymes and the CysLT1 receptor (2002), Biochim. Biophys. Acta, 1583, 53-62.
[Nicholson 1993] Nicholson, D.W.; Ali, A.; Vaillancourt, J.P.; Calaycay, J.R.; Mumford, R.A.; Zamboni, R.J.; Ford-Hutchinson, A.W. Purification to homogeneity and the N-terminal sequence of human leukotriene C4 synthase: a homodimeric glutathione S-transferase composed of 18-kDa subunits (1993), Proc. Natl. Acad. Sci. USA, 90, 2015-2019.
[Nicholson 1992a] Nicholson, D.W.; Ali, A.; Klemba, M.W.; Munday, N.A.; Zamboni, R.J.; Ford-Hutchinson, A.W. Human leukotriene C4 synthase expression in dimethyl sulfoxide-differentiated U937 cells (1992), J. Biol. Chem., 267, 17849-17857.
[Abe 1988] Abe, M.; Hugli, T.E. Characterization of leukotriene C4 synthetase in mouse peritoneal exudate cells (1988), Biochim. Biophys. Acta, 959, 386-398.
[Soederstroem 1995] Soederstroem, M.; Morgenstern, R.; Hammarstroem, S. Protein-protein interaction affinity chromatography of leukotriene C4 synthase (1995), Protein Expr. Purif., 6, 352-356.
[Izumi 1988] Izumi, T.; Honda, Z.; Ohishi, N.; Kitamura, S.; Tsuchida, S.; Sato, K.; Shimizu, T.; Seyama, Y. Solubilization and partial purification of leukotriene C4 synthase from guinea-pig lung: a microsomal enzyme with high specificity towards 5,6-epoxide leukotriene A4 (1988), Biochim. Biophys. Acta, 959, 305-315.
[Goppelt-Struebe 1995] Goppelt-Struebe, M. Two step purification of human and murine leukotriene C4 synthase (1995), Biochim. Biophys. Acta, 1256, 257-261.
[Söderström 1992] Söderström, M.; Mannervik, B.; Garkov, V.; Hammarström, S. On the nature of leukotriene C4 synthase in human platelets (1992), Arch. Biochem. Biophys., 294, 70-74.
[Lam 2002] Lam, B.K.; Frank Austen, K. Leukotriene C4 synthase: a pivotal enzyme in cellular biosynthesis of the cysteinyl leukotrienes (2002), Prostaglandins Other Lipid Mediat., 68-69, 511-520.
[Yoshimoto 1985] Yoshimoto, T.; Soberman, R.J.; Lewis, R.A.; Austen, K.F. Isolation and characterization of leukotriene C4 synthetase of rat basophilic leukemia cells (1985), Proc. Natl. Acad. Sci. USA, 82, 8399-8403.
[Tornhamre 1998] Tornhamre, S.; Sjolinder, M.; Lindberg, A.; Ericsson, I.; Nasman-Glaser, B.; Griffiths, W.J.; Lindgren, J.A. Demonstration of leukotriene-C4 synthase in platelets and species distribution of the enzyme activity (1998), Eur. J. Biochem., 251, 227-235.
[Wu 1986] Wu, C. Conversion of leukotrienes A4 to C4 in cell-free systems (1986), Biochem. Biophys. Res. Commun., 134, 85-92.
[Penrose 1992] Penrose, J.F.; Gagnon, L.; Goppelt-Struebe, M.; Myers, P.; Lam, B.K.; Jack, R.M.; Austen, K.F.; Soberman, R.J. Purification of human leukotriene C4 synthase (1992), Proc. Natl. Acad. Sci. USA, 89, 11603-11606.
[Nicholson 1992b] Nicholson, D.W.; Klemba, M.W.; Rasper, D.M.; Metters, K.M.; Zamboni, R.J. Purification of human leukotriene C4 synthase from dimethylsulfoxide-differentiated U937 cells (1992), Eur. J. Biochem., 209, 725-734.
[Soberman 1988] Soberman, R.J.; Yoshimoto, T. Leukotriene C4 synthase from rat basophilic leukemia cell microsomes (1988), Methods Enzymol., 163, 353-357.
[Soberman 1990] Soberman, R.J. Purification and properties of leukotriene C4 synthase from guinea pig lung microsomes (1990), Methods Enzymol., 187, 335-337.
[Sderstrm 1990] Sderstrm, M.; Mannervik, B.; Mammarstrm, S. Leukotriene C4 synthase: characterization in mouse mastocytoma cells (1990), Methods Enzymol., 187, 306-312.
[Lam 1996] Lam, B.K.; Penrose, J.F.; Rokach, J.; Xu, K.; Baldasaro, M.H.; Austen, K.F. Molecular cloning, expression and characterization of mouse leukotriene C4 synthase (1996), Eur. J. Biochem., 238, 606-612.
[Bach 1984] Bach, M.K.; Brashler, J.R.; Morton, D.R. Solubilization and characterization of the leukotriene C4 synthetase of rat basophil leukemia cells: a novel, particulate glutathione S-transferase (1984), Arch. Biochem. Biophys., 230, 455-465.
[Petric 1995] Petric, R.; Nicholson, D.W.; Ford-Hutchinson, A.W. Renal leukotriene C4 synthase: characterization, partial purification and alterations in experimental glomerulonephritis (1995), Biochim. Biophys. Acta, 1254, 207-215.
[Schroder 2003] Schroder, O.; Sjostrom, M.; Qiu, H.; Stein, J.; Jakobsson, P.J.; Haeggstrom, J.Z. Molecular and catalytic properties of three rat leukotriene C4 synthase homologs (2003), Biochem. Biophys. Res. Commun., 312, 271-276.
[Svartz 2003] Svartz, J.; Blomgran, R.; Hammarstrom, S.; Soderstrom, M. Leukotriene C4 synthase homo-oligomers detected in living cells by bioluminescence resonance energy transfer (2003), Biochim. Biophys. Acta, 1633, 90-95.
[Schroder 2005] Schroder, O.; Sjostrom, M.; Qiu, H.; Jakobsson, P.J.; Haeggstrom, J.Z. Microsomal glutathione S-transferases: selective up-regulation of leukotriene C4 synthase during lipopolysaccharide-induced pyresis (2005), Cell. Mol. Life Sci., 62, 87-94.
[Yoshikawa 2005] Yoshikawa, K.; Matsui, E.; Kaneko, H.; Fukao, T.; Inoue, R.; Teramoto, T.; Shinoda, S.; Fukutomi, O.; Aoki, M.; Kasahara, K.; Kondo, N. A novel single-nucleotide substitution, Glu 4 Lys, in the leukotriene C4 synthase gene associated with allergic diseases (2005), Int. J. Mol. Med., 16, 827-831.
[Zaitsu 2003] Zaitsu, M.; Hamasaki, Y.; Matsuo, M.; Ichimaru, T.; Fujita, I.; Ishii, E. Leukotriene synthesis is increased by transcriptional up-regulation of 5-lipoxygenase, leukotriene A4 hydrolase, and leukotriene C4 synthase in asthmatic children (2003), J. Asthma, 40, 147-154.
[Abe 2003] Abe, M.; Shibata, K.; Urata, H.; Sakata, N.; Katsuragi, T. Induction of leukotriene C4 synthase after the differentiation of rat basophilic leukemia cells with retinoic acid and a low dose of actinomycin D and its suppression with methylprednisolone (2003), J. Cell. Physiol., 196, 154-164.
[Mansour 2004] Mansour, M.; Tornhamre, S. Inhibition of 5-lipoxygenase and leukotriene C4 synthase in human blood cells by thymoquinone (2004), J. Enzyme Inhib. Med. Chem., 19, 431-436.
[Shimada 2005] Shimada, A.; Satoh, M.; Chiba, Y.; Saitoh, Y.; Kawamura, N.; Keino, H.; Hosokawa, M.; Shimizu, T. Highly selective localization of leukotriene C4 synthase in hypothalamic and extrahypothalamic vasopressin systems of mouse brain (2005), Neuroscience, 131, 683-689.
[Lam 2003] Lam, B.K. Leukotriene C4 synthase (2003), Prostaglandins Leukot. Essent. Fatty Acids, 69, 111-116.
[Schmidt-Krey 2004] Schmidt-Krey, I.; Kanaoka, Y.; Mills, D.J.; Irikura, D.; Haase, W.; Lam, B.K.; Austen, K.F.; Kuehlbrandt, W. Human leukotriene C4 synthase at 4.5.ANG. resolution in projection (2004), Structure, 12, 2009-2014.
[Serio 2007a] Serio, K.J.; Luo, C.; Luo, L.; Mao, J.T. TNF-alpha downregulates the leukotriene C4 synthase gene in mononuclear phagocytes (2007), Am. J. Physiol., 292, L215-L222.
[Serio 2007b] Serio, K.J.; Luo, C.; Luo, L.; Mao, J.T. TNF-alpha downregulates the leukotriene C4 synthase gene in mononuclear phagocytes (2007), Am. J. Physiol. Lung Cell Mol. Physiol., 292, L215-L222.
[Yang 2007] Yang, S.L.; Lou, Y.J. Sodium nitroprusside decreased leukotriene C4 generation by inhibiting leukotriene C4 synthase expression and activity in hepatic ischemia-reperfusion injured rats (2007), Biochem. Pharmacol., 73, 724-735.
[Mastalerz 2006] Mastalerz, L.; Setkowicz, M.; Sanak, M.; Rybarczyk, H.; Szczeklik, A. Familial aggregation of aspirin-induced urticaria and leukotriene C synthase allelic variant (2006), Br. J. Dermatol., 154, 256-260.
[Jame 2007] Jame, A.J.; Lackie, P.M.; Cazaly, A.M.; Sayers, I.; Penrose, J.F.; Holgate, S.T.; Sampson, A.P. Human bronchial epithelial cells express an active and inducible biosynthetic pathway for leukotrienes B4 and C4 (2007), Clin. Exp. Allergy, 37, 880-892.
[Svartz 2006] Svartz, J.; Hallin, E.; Shi, Y.; Soederstroem, M.; Hammarstroem, S. Identification of regions of leukotriene C4 synthase which direct the enzyme to its nuclear envelope localization (2006), J. Cell. Biochem., 98, 1517-1527.
[Ago 2007] Ago, H.; Kanaoka, Y.; Irikura, D.; Lam, B.K.; Shimamura, T.; Austen, K.F.; Miyano, M. Crystal structure of a human membrane protein involved in cysteinyl leukotriene biosynthesis (2007), Nature, 448, 609-612.
[Martinez Molina 2007] Martinez Molina, D.; Wetterholm, A.; Kohl, A.; McCarthy, A.A.; Niegowski, D.; Ohlson, E.; Hammarberg, T.; Eshaghi, S.; Haeggstroem, J.Z.; Nordlund, P. Structural basis for synthesis of inflammatory mediators by human leukotriene C4 synthase (2007), Nature, 448, 613-616.
[Freiberg 2008] Freiberg, J.J.; Tybjaerg-Hansen, A.; Sillesen, H.; Jensen, G.B.; Nordestgaard, B.G. Promotor polymorphisms in leukotriene C4 synthase and risk of ischemic cerebrovascular disease (2008), Arterioscler. Thromb. Vasc. Biol., 28, 990-996.
[Ma 2009] Ma, K.; Zhang, Y.; Zhu, D.; Lou, Y. Protective effects of asiatic acid against D-galactosamine/lipopolysaccharide-induced hepatotoxicity in hepatocytes and kupffer cells co-cultured system via redox-regulated leukotriene C4 synthase expression pathway (2009), Eur. J. Pharmacol., 603, 98-107.
[Sveinbjoernsson 2008] Sveinbjoernsson, B.; Rasmuson, A.; Baryawno, N.; Wan, M.; Pettersen, I.; Ponthan, F.; Orrego, A.; Haeggstroem, J.Z.; Johnsen, J.I.; Kogner, P. Expression of enzymes and receptors of the leukotriene pathway in human neuroblastoma promotes tumor survival and provides a target for therapy (2008), FASEB J., 22, 3525-3536.
[Bevan 2008] Bevan, S.; Dichgans, M.; Wiechmann, H.E.; Gschwendtner, A.; Meitinger, T.; Markus, H.S. Genetic variation in members of the leukotriene biosynthesis pathway confer an increased risk of ischemic stroke: a replication study in two independent populations (2008), Stroke, 39, 1109-1114.
[Ma 2008] Ma, K.F.; Yang, H.Y.; Chen, Z.; Qi, L.Y.; Zhu, D.Y.; Lou, Y.J. Enhanced expressions and activations of leukotriene C4 synthesis enzymes in D-galactosamine/lipopolysaccharide-induced rat fulminant hepatic failure model (2008), World J. Gastroenterol., 14, 2748-2756.
[Westergren 2009] Westergren, V.S.; Wilson, S.J.; Penrose, J.F.; Howarth, P.H.; Sampson, A.P. Nasal mucosal expression of the leukotriene and prostanoid pathways in seasonal and perennial allergic rhinitis (2009), Clin. Exp. Allergy, 39, 820-828.
[Okubo 2010] Okubo, M.; Yamanaka, H.; Kobayashi, K.; Noguchi, K. Leukotriene synthases and the receptors induced by peripheral nerve injury in the spinal cord contribute to the generation of neuropathic pain (2010), Glia, 58, 599-610.
[Steinke 2009] Steinke, J.W.; Culp, J.A.; Kropf, E.; Borish, L. Modulation by aspirin of nuclear phospho-signal transducer and activator of transcription 6 expression: Possible role in therapeutic benefit associated with aspirin desensitization (2009), J. Allergy Clin. Immunol., 124, 724-730.
[Newcomer 2010] Newcomer, M.E.; Gilbert, N.C. Location, location, location: compartmentalization of early events in leukotriene biosynthesis (2010), J. Biol. Chem., 285, 25109-25114.
[Zhao 2010] Zhao, G.; Johnson, M.C.; Schnell, J.R.; Kanaoka, Y.; Haase, W.; Irikura, D.; Lam, B.K.; Schmidt-Krey, I. Two-dimensional crystallization conditions of human leukotriene C4 synthase requiring adjustment of a particularly large combination of specific parameters (2010), J. Struct. Biol., 169, 450-454.
[Esser 2011] Esser, J.; Gehrmann, U.; Salvado, M.D.; Wetterholm, A.; Haeggstroem, J.Z.; Samuelsson, B.; Gabrielsson, S.; Scheynius, A.; Radmark, O. Zymosan suppresses leukotriene C4 synthase activity in differentiating monocytes: antagonism by aspirin and protein kinase inhibitors (2011), FASEB J., 25, 1417-1427.
[Rinaldo-Matthis 2010] Rinaldo-Matthis, A.; Wetterholm, A.; Martinez Molina, D.; Holm, J.; Niegowski, D.; Ohlson, E.; Nordlund, P.; Morgenstern, R.; Haeggstroem, J.Z. Arginine 104 is a key catalytic residue in leukotriene C4 synthase (2010), J. Biol. Chem., 285, 40771-40776.
[Saino 2011] Saino, H.; Ukita, Y.; Ago, H.; Irikura, D.; Nisawa, A.; Ueno, G.; Yamamoto, M.; Kanaoka, Y.; Lam, B.K.; Austen, K.F.; Miyano, M. The catalytic architecture of leukotriene C4 synthase with two arginine residues (2011), J. Biol. Chem., 286, 16392-16401.
[Freiberg 2010] Freiberg, J.J.; Tybjaerg-Hansen, A.; Nordestgaard, B.G. Novel mutations in leukotriene C4 synthase and risk of cardiovascular disease based on genotypes from 50,000 individuals (2010), J. Thromb. Haemost., 8, 1694-1701.
[Niegowski 2014a] Niegowski, D.; Kleinschmidt, T.; Olsson, U.; Ahmad, S.; Rinaldo-Matthis, A.; Haeggstroem, J.Z. Crystal structures of leukotriene C4 synthase in complex with product analogs: implications for the enzyme mechanism (2014), J. Biol. Chem., 289, 5199-5207.
[MacDonald 2014] MacDonald, C.A.; Bushnell, E.A.; Gauld, J.W.; Boyd, R.J. The catalytic formation of leukotriene C4: a critical step in inflammatory processes (2014), Phys. Chem. Chem. Phys., 16, 16284-16289.
[Niegowski 2014b] Niegowski, D.; Kleinschmidt, T.; Ahmad, S.; Qureshi, A.A.; Marback, M.; Rinaldo-Matthis, A.; Haeggstroem, J.Z. Structure and inhibition of mouse leukotriene C4 synthase (2014), PLoS ONE, 9, e96763.
[Liening 2016] Liening, S.; Scriba, G.K.; Rummler, S.; Weinigel, C.; Kleinschmidt, T.K.; Haeggstroem, J.Z.; Werz, O.; Garscha, U. Development of smart cell-free and cell-based assay systems for investigation of leukotriene C4 synthase activity and evaluation of inhibitors (2016), Biochim. Biophys. Acta, 1861, 1605-1613 .
[Hong 2016] Hong, F.F.; Wang, Y.F.; Liu, H.; Yang, M.W.; Yang, S.L. V-PYRRO/NO downregulates mRNA expression levels of leukotriene C4 synthase during hepatic ischemia reperfusion injury in rats via inhibition of the nuclear factor-kappaB activation pathway (2016), Biomed. Rep., 4, 112-116 .
[Ahmad 2016] Ahmad, S.; Ytterberg, A.J.; Thulasingam, M.; Tholander, F.; Bergman, T.; Zubarev, R.; Wetterholm, A.; Rinaldo-Matthis, A.; Haeggstroem, J.Z. Phosphorylation of leukotriene C4 synthase at serine 36 impairs catalytic activity (2016), J. Biol. Chem., 291, 18410-18418 .
[Zhang 2017] Zhang, Z.; Lv, Z.; Wei, Z.; Li, C.; Shao, Y.; Zhang, W.; Zhao, X.; Xiong, J. Microsomal glutathione transferase 2 modulates LTC4 synthesis and ROS production in Apostichopus japonicus (2017), Mol. Immunol., 91, 114-122 .